Relations of Homo sapiens SPRR2F in Comparative Toxicogenomics Database, through Pathway Commons

SPRR2F is affected by Arsenic [PMID 32525701]; Lactic Acid [PMID 30851411]; benzo[a]pyrene [PMID 27901495]; beta-naphthoflavone [PMID 32151702]; bis(2-chloroethyl) sulfide [PMID 25102026]; triclosan [PMID 30510588]; valproic acid [PMID 29154799]; zoledronic acid [PMID 24714768].